Pathway: malonyl-CoA biosynthesis
Organism: Streptococcus pyogenes serotype M2 (strain MGAS10270)

Class: Lipid metabolism

Sub-pathway: malonyl-CoA from acetyl-CoA
Step 1 of 1: Acetyl-coenzyme A carboxylase carboxyl transferase subunit alpha, gene accA (MGAS10270_Spy1551), UniProt Q1JFE3, EC 2.1.3.15
  N(6)-carboxybiotinyl-L-lysyl-[protein] + acetyl-CoA = N(6)-biotinyl-L-lysyl-[protein] + malonyl-CoA [RHEA:54728]
  Location: Cytoplasm
  Function: Component of the acetyl coenzyme A carboxylase (ACC) complex. First, biotin carboxylase catalyzes the carboxylation of biotin on its carrier protein (BCCP) and then the CO(2) group is transferred by the carboxyltransferase to acetyl-CoA to form malonyl-CoA.
  Evidence for the pathway: by sequence model
Step 1 of 1: Acetyl-coenzyme A carboxylase carboxyl transferase subunit beta, gene accD (MGAS10270_Spy1552), UniProt Q1JFE2, EC 2.1.3.15
  N(6)-carboxybiotinyl-L-lysyl-[protein] + acetyl-CoA = N(6)-biotinyl-L-lysyl-[protein] + malonyl-CoA [RHEA:54728]
  Cofactors: Zn(2+)
  Location: Cytoplasm
  Function: Component of the acetyl coenzyme A carboxylase (ACC) complex. Biotin carboxylase (BC) catalyzes the carboxylation of biotin on its carrier protein (BCCP) and then the CO(2) group is transferred by the transcarboxylase to acetyl-CoA to form malonyl-CoA.
  Evidence for the pathway: by sequence model
